References for The Cyclic Gamma-Peptide Water Channel (gamma-CP) Family (TC 1.D.126)
============================================================

Chen, J., Q. Li, P. Wu, J. Liu, D. Wang, X. Yuan, R. Zheng, R. Sun, and L. Li. (2020). Cyclic γ-Peptides With Transmembrane Water Channel Properties. Front Chem 8: 368.